bisphenol A (part 4 of 5)
Gallus gallus, Comparative Toxicogenomics Database, MeSH C006780

- bisphenol A promotes the reaction [Selenium deficiency results in increased expression of PTGS2 mRNA] (PMID 37422542)
- bisphenol A promotes the reaction [Selenium deficiency results in increased expression of PTGS2 protein] (PMID 37422542)
- Sodium Selenite deficiency promotes the reaction [bisphenol A results in increased expression of PYCARD mRNA] (PMID 38626692)
- Sodium Selenite deficiency promotes the reaction [bisphenol A results in increased expression of PYCARD protein] (PMID 38626692)
- bisphenol A promotes the reaction [Selenium deficiency results in increased expression of RIPK1 mRNA] (PMID 35461921, 37422542)
- bisphenol A promotes the reaction [Selenium deficiency results in increased expression of RIPK1 protein] (PMID 35461921, 37422542)
- Eucalyptol inhibits the reaction [bisphenol A results in increased expression of RIPK1 mRNA] (PMID 35483150)
- Eucalyptol inhibits the reaction [bisphenol A results in increased expression of RIPK1 protein] (PMID 35483150)
- Selenium deficiency promotes the reaction [bisphenol A results in increased expression of RIPK1 mRNA] (PMID 35461921, 35616291)
- Selenium deficiency promotes the reaction [bisphenol A results in increased expression of RIPK1 protein] (PMID 35461921, 35616291)
- bisphenol A promotes the reaction [Selenium deficiency results in increased expression of RIPK3 mRNA] (PMID 35461921, 37422542)
- bisphenol A promotes the reaction [Selenium deficiency results in increased expression of RIPK3 protein] (PMID 37422542)
- Eucalyptol inhibits the reaction [bisphenol A results in increased expression of RIPK3 mRNA] (PMID 35483150)
- Eucalyptol inhibits the reaction [bisphenol A results in increased expression of RIPK3 protein] (PMID 35483150)
- Selenium deficiency promotes the reaction [bisphenol A results in increased expression of RIPK3 mRNA] (PMID 35461921, 35616291)
- Selenium deficiency promotes the reaction [bisphenol A results in increased expression of RIPK3 protein] (PMID 35616291)
- [4-(6-bromo-1,3-benzodioxol-5-yl)-3a,4,5,9b-3H-cyclopenta(c)quinoline co-treated with bisphenol A] results in increased expression of SCD mRNA (PMID 37454720)
- [bisphenol A co-treated with Selenium deficiency] results in decreased expression of SDHB protein (PMID 37683847)
- [bisphenol A co-treated with Sodium Selenite deficiency] results in decreased expression of SDHB protein (PMID 37683847)
- bisphenol A promotes the reaction [Selenium deficiency results in decreased expression of SELENOF mRNA] (PMID 35830335)
- Selenium deficiency promotes the reaction [bisphenol A results in decreased expression of SELENOF mRNA] (PMID 35830335)
- bisphenol A promotes the reaction [Selenium deficiency results in decreased expression of SELENOH mRNA] (PMID 35830335)
- Selenium deficiency promotes the reaction [bisphenol A results in decreased expression of SELENOH mRNA] (PMID 35830335)
- bisphenol A promotes the reaction [Selenium deficiency results in decreased expression of SELENOI mRNA] (PMID 35830335)
- Selenium deficiency promotes the reaction [bisphenol A results in decreased expression of SELENOI mRNA] (PMID 35830335)
- bisphenol A promotes the reaction [Selenium deficiency results in decreased expression of SELENOK mRNA] (PMID 35830335)
- Selenium deficiency promotes the reaction [bisphenol A results in decreased expression of SELENOK mRNA] (PMID 35830335)
- bisphenol A promotes the reaction [Selenium deficiency results in decreased expression of SELENOM mRNA] (PMID 35830335)
- Selenium deficiency promotes the reaction [bisphenol A results in decreased expression of SELENOM mRNA] (PMID 35830335)
- [bisphenol A co-treated with Selenium deficiency] results in decreased expression of SELENON mRNA (PMID 37012668)
- bisphenol A promotes the reaction [Selenium deficiency results in decreased expression of SELENON mRNA] (PMID 35830335)
- Selenium deficiency promotes the reaction [bisphenol A results in decreased expression of SELENON mRNA] (PMID 35830335)
- bisphenol A promotes the reaction [Selenium deficiency results in decreased expression of SELENOO mRNA] (PMID 35830335)
- Selenium deficiency promotes the reaction [bisphenol A results in decreased expression of SELENOO mRNA] (PMID 35830335)
- bisphenol A promotes the reaction [Selenium deficiency results in decreased expression of SELENOP1 mRNA] (PMID 35830335)
- Selenium deficiency promotes the reaction [bisphenol A results in decreased expression of SELENOP1 mRNA] (PMID 35830335)
- bisphenol A promotes the reaction [Selenium deficiency results in decreased expression of SELENOP2 mRNA] (PMID 35830335)
- Selenium deficiency promotes the reaction [bisphenol A results in decreased expression of SELENOP2 mRNA] (PMID 35830335)
- [bisphenol A co-treated with Selenium deficiency] results in decreased expression of SELENOS mRNA (PMID 37012668)
- bisphenol A promotes the reaction [Selenium deficiency results in decreased expression of SELENOS mRNA] (PMID 35830335)
- Selenium deficiency promotes the reaction [bisphenol A results in decreased expression of SELENOS mRNA] (PMID 35830335)
- bisphenol A promotes the reaction [Selenium deficiency results in decreased expression of SELENOT mRNA] (PMID 35830335)
- Selenium deficiency promotes the reaction [bisphenol A results in decreased expression of SELENOT mRNA] (PMID 35830335)
- bisphenol A promotes the reaction [Selenium deficiency results in decreased expression of SELENOW mRNA] (PMID 35830335)
- Selenium deficiency promotes the reaction [bisphenol A results in decreased expression of SELENOW mRNA] (PMID 35830335)
- bisphenol A promotes the reaction [Selenium deficiency results in decreased expression of SEPHS3 mRNA] (PMID 35830335)
- Selenium deficiency promotes the reaction [bisphenol A results in decreased expression of SEPHS3 mRNA] (PMID 35830335)
- 4-(6-bromo-1,3-benzodioxol-5-yl)-3a,4,5,9b-3H-cyclopenta(c)quinoline inhibits the reaction [bisphenol A results in decreased expression of SLC3A2 mRNA] (PMID 37454720)
- [4-(6-bromo-1,3-benzodioxol-5-yl)-3a,4,5,9b-3H-cyclopenta(c)quinoline co-treated with bisphenol A] results in decreased expression of SLC7A11 protein (PMID 37454720)
- 4-(6-bromo-1,3-benzodioxol-5-yl)-3a,4,5,9b-3H-cyclopenta(c)quinoline inhibits the reaction [bisphenol A results in decreased expression of SLC7A11 mRNA] (PMID 37454720)
- Genistein inhibits the reaction [bisphenol A results in decreased expression of SOD1 mRNA] (PMID 34363818)
- 3-methyladenine promotes the reaction [[bisphenol A co-treated with Sodium Selenite deficiency] results in decreased expression of SQSTM1 protein] (PMID 37683847)
- [bisphenol A co-treated with Selenium deficiency] results in decreased expression of SQSTM1 mRNA (PMID 37683847)
- [bisphenol A co-treated with Selenium deficiency] results in decreased expression of SQSTM1 protein (PMID 37683847)
- [bisphenol A co-treated with Sodium Selenite deficiency] results in decreased expression of SQSTM1 mRNA (PMID 37683847)
- [bisphenol A co-treated with Sodium Selenite deficiency] results in decreased expression of SQSTM1 protein (PMID 37683847)
- bisphenol A promotes the reaction [Selenium deficiency results in decreased expression of SQSTM1 mRNA] (PMID 35830335)
- bisphenol A promotes the reaction [Selenium deficiency results in decreased expression of SQSTM1 protein] (PMID 35830335)
- MitoTEMPO inhibits the reaction [[bisphenol A co-treated with Sodium Selenite deficiency] results in decreased expression of SQSTM1 mRNA] (PMID 37683847)
- MitoTEMPO inhibits the reaction [[bisphenol A co-treated with Sodium Selenite deficiency] results in decreased expression of SQSTM1 protein] (PMID 37683847)
- Selenium deficiency promotes the reaction [bisphenol A results in decreased expression of SQSTM1 mRNA] (PMID 35830335)
- [4-(6-bromo-1,3-benzodioxol-5-yl)-3a,4,5,9b-3H-cyclopenta(c)quinoline co-treated with bisphenol A] results in increased expression of SREBF1 mRNA (PMID 37454720)
- [Dietary Fats co-treated with bisphenol A] results in increased expression of SREBF1 mRNA (PMID 33010594)
- bisphenol A results in increased expression of and results in increased phosphorylation of STAT3 protein (PMID 38626692)
- Sodium Selenite deficiency promotes the reaction [bisphenol A results in increased expression of and results in increased phosphorylation of STAT3 protein] (PMID 38626692)
- Sodium Selenite deficiency promotes the reaction [bisphenol A results in increased expression of STAT3 mRNA] (PMID 38626692)
- Fulvestrant inhibits the reaction [bisphenol A results in increased expression of SYCP3 mRNA] (PMID 29113915)
- 4-(6-bromo-1,3-benzodioxol-5-yl)-3a,4,5,9b-3H-cyclopenta(c)quinoline inhibits the reaction [bisphenol A results in increased expression of TF mRNA] (PMID 37454720)
- 4-(6-bromo-1,3-benzodioxol-5-yl)-3a,4,5,9b-3H-cyclopenta(c)quinoline inhibits the reaction [bisphenol A results in increased expression of TF protein] (PMID 37454720)
- 4-(6-bromo-1,3-benzodioxol-5-yl)-3a,4,5,9b-3H-cyclopenta(c)quinoline inhibits the reaction [bisphenol A results in increased expression of TFRC mRNA] (PMID 37454720)
- 4-(6-bromo-1,3-benzodioxol-5-yl)-3a,4,5,9b-3H-cyclopenta(c)quinoline inhibits the reaction [bisphenol A results in increased expression of TFRC protein] (PMID 37454720)
- Acetylcysteine inhibits the reaction [bisphenol A promotes the reaction [Selenium deficiency results in increased expression of TFRC protein]] (PMID 39095152)
- Acetylcysteine inhibits the reaction [Selenium deficiency promotes the reaction [bisphenol A results in increased expression of TFRC protein]] (PMID 39095152)
- bisphenol A promotes the reaction [Selenium deficiency results in increased expression of TFRC mRNA] (PMID 39095152)
- bisphenol A promotes the reaction [Selenium deficiency results in increased expression of TFRC protein] (PMID 39095152)
- Selenium deficiency promotes the reaction [bisphenol A results in increased expression of TFRC mRNA] (PMID 39095152)
- Selenium deficiency promotes the reaction [bisphenol A results in increased expression of TFRC protein] (PMID 39095152)
- ursodoxicoltaurine inhibits the reaction [bisphenol A promotes the reaction [Selenium deficiency results in increased expression of TFRC protein]] (PMID 39095152)
- ursodoxicoltaurine inhibits the reaction [Selenium deficiency promotes the reaction [bisphenol A results in increased expression of TFRC protein]] (PMID 39095152)
- [4-(6-bromo-1,3-benzodioxol-5-yl)-3a,4,5,9b-3H-cyclopenta(c)quinoline co-treated with bisphenol A] results in increased expression of TNF mRNA (PMID 37454720)
- 4-(6-bromo-1,3-benzodioxol-5-yl)-3a,4,5,9b-3H-cyclopenta(c)quinoline inhibits the reaction [bisphenol A results in increased expression of TNF protein] (PMID 37454720)
- [bisphenol A co-treated with Selenium deficiency] results in increased expression of TNFRSF1A protein (PMID 37422542)
- bisphenol A analog inhibits the reaction [Triiodothyronine binds to TTR protein] (PMID 12649043)
- bisphenol A inhibits the reaction [Triiodothyronine binds to TTR protein] (PMID 12649043)
- bisphenol A promotes the reaction [Selenium deficiency results in decreased expression of TXN mRNA] (PMID 35830335)
- Selenium deficiency promotes the reaction [bisphenol A results in decreased expression of TXN mRNA] (PMID 35830335)
- bisphenol A promotes the reaction [Selenium deficiency results in decreased expression of TXNRD1 mRNA] (PMID 35830335)
- Selenium deficiency promotes the reaction [bisphenol A results in decreased expression of TXNRD1 mRNA] (PMID 35830335)
- bisphenol A promotes the reaction [Selenium deficiency results in decreased expression of TXNRD2 mRNA] (PMID 35830335)
- Selenium deficiency promotes the reaction [bisphenol A results in decreased expression of TXNRD2 mRNA] (PMID 35830335)
- bisphenol A promotes the reaction [Selenium deficiency results in decreased expression of TXNRD3 mRNA] (PMID 35830335)
- Selenium deficiency promotes the reaction [bisphenol A results in decreased expression of TXNRD3 mRNA] (PMID 35830335)
- [bisphenol A co-treated with Selenium deficiency] results in increased expression of UQCRC2 protein (PMID 37683847)
- [bisphenol A co-treated with Sodium Selenite deficiency] results in increased expression of UQCRC2 protein (PMID 37683847)
- bisphenol A promotes the reaction [Selenium deficiency results in increased expression of XBP1 mRNA] (PMID 35461921)
- bisphenol A promotes the reaction [Selenium deficiency results in increased expression of XBP1 protein] (PMID 35461921)
- Selenium deficiency promotes the reaction [bisphenol A results in increased expression of XBP1 mRNA] (PMID 35461921)
- Selenium deficiency promotes the reaction [bisphenol A results in increased expression of XBP1 protein] (PMID 35461921)

Effects on cell and tissue processes:
- [bisphenol A co-treated with Selenium deficiency] results in increased antioxidant activity, in Brain (PMID 37683847)
- [bisphenol A co-treated with Sodium Selenite deficiency] results in decreased antioxidant activity, in Brain, Neurons, Cells, Cultured (PMID 37683847)
- MitoTEMPO inhibits the reaction [[bisphenol A co-treated with Sodium Selenite deficiency] results in decreased antioxidant activity], in Brain, Neurons, Cells, Cultured (PMID 37683847)
- 2-(4-morpholinyl)-8-phenyl-4H-1-benzopyran-4-one promotes the reaction [bisphenol A promotes the reaction [Selenium deficiency results in increased apoptotic process]], in Arteries, Endothelial Cells (PMID 37012668)
- Acetylcysteine inhibits the reaction [bisphenol A promotes the reaction [Selenium deficiency results in increased apoptotic process]], in Arteries, Endothelial Cells (PMID 37012668)
- [bisphenol A co-treated with Selenium deficiency] results in increased apoptotic process, in Myocardium (PMID 35461921)
- bisphenol A promotes the reaction [Selenium deficiency results in increased apoptotic process], in Arteries, Endothelial Cells (PMID 37012668)
- bisphenol A results in increased apoptotic process, in Myocardium (PMID 35461921)
- bisphenol A results in increased apoptotic process, in Kidney (PMID 35616291)
- bisphenol A results in increased apoptotic process, in Chick Embryo, Kidney (PMID 35616291)
- bisphenol A results in increased apoptotic process, in Arteries, Endothelial Cells (PMID 37012668)
- MIR215 affects the reaction [bisphenol A promotes the reaction [Selenium deficiency results in increased apoptotic process]], in Arteries, Endothelial Cells (PMID 37012668)
- Selenium deficiency promotes the reaction [bisphenol A results in increased apoptotic process], in Kidney (PMID 35616291)
- Selenium deficiency promotes the reaction [bisphenol A results in increased apoptotic process], in Chick Embryo, Kidney (PMID 35616291)
- [bisphenol A co-treated with Selenium deficiency] results in decreased ATP-dependent activity, in Arteries (PMID 37012668)
- [bisphenol A co-treated with Selenium deficiency] results in decreased ATP-dependent activity, in Arteries, Endothelial Cells (PMID 37012668)
- bisphenol A results in decreased ATP-dependent activity, in Arteries (PMID 37012668)
- bisphenol A results in decreased ATP-dependent activity, in Arteries, Endothelial Cells (PMID 37012668)
- bisphenol A affects ATP metabolic process, in Arteries (PMID 37012668)
- bisphenol A affects ATP metabolic process, in Arteries, Endothelial Cells (PMID 37012668)
- [bisphenol A affects ATP metabolic process] which results in decreased abundance of Adenosine Triphosphate, in Arteries (PMID 37012668)
- [bisphenol A affects ATP metabolic process] which results in decreased abundance of Adenosine Triphosphate, in Arteries, Endothelial Cells (PMID 37012668)
- [bisphenol A co-treated with Selenium deficiency] affects ATP metabolic process, in Arteries (PMID 37012668)
- [bisphenol A co-treated with Selenium deficiency] affects ATP metabolic process, in Arteries, Endothelial Cells (PMID 37012668)
- [[bisphenol A co-treated with Selenium deficiency] affects ATP metabolic process] which results in decreased abundance of Adenosine Triphosphate, in Arteries (PMID 37012668)
- [[bisphenol A co-treated with Selenium deficiency] affects ATP metabolic process] which results in decreased abundance of Adenosine Triphosphate, in Arteries, Endothelial Cells (PMID 37012668)
- bisphenol A affects cardiac muscle tissue morphogenesis, in Myocardium (PMID 35461921)
- bisphenol A results in decreased cell population proliferation, in Embryonic Structures, Hepatocytes, Cells, Cultured (PMID 25470364)
- [4-(6-bromo-1,3-benzodioxol-5-yl)-3a,4,5,9b-3H-cyclopenta(c)quinoline co-treated with bisphenol A] affects cellular iron ion homeostasis, in Hepatocytes, Cell Line, Tumor (PMID 37454720)
- [[4-(6-bromo-1,3-benzodioxol-5-yl)-3a,4,5,9b-3H-cyclopenta(c)quinoline co-treated with bisphenol A] affects cellular iron ion homeostasis] which results in increased abundance of Iron, in Hepatocytes, Cell Line, Tumor (PMID 37454720)
- bisphenol A affects cellular iron ion homeostasis, in Thymus Gland (PMID 39095152)
- bisphenol A affects cellular iron ion homeostasis, in Lymphocytes, Cell Line, Tumor (PMID 39095152)
- bisphenol A affects cellular iron ion homeostasis, in Hepatocytes, Cell Line, Tumor (PMID 37454720)
- [bisphenol A affects cellular iron ion homeostasis] which results in increased abundance of Iron, in Thymus Gland (PMID 39095152)
- [bisphenol A affects cellular iron ion homeostasis] which results in increased abundance of Iron, in Lymphocytes, Cell Line, Tumor (PMID 39095152)
- [bisphenol A affects cellular iron ion homeostasis] which results in increased abundance of Iron, in Hepatocytes, Cell Line, Tumor (PMID 37454720)
- bisphenol A promotes the reaction [[Selenium deficiency affects cellular iron ion homeostasis] which results in increased abundance of Iron], in Thymus Gland (PMID 39095152)
- bisphenol A promotes the reaction [[Selenium deficiency affects cellular iron ion homeostasis] which results in increased abundance of Iron], in Lymphocytes, Cell Line, Tumor (PMID 39095152)
- Selenium deficiency promotes the reaction [[bisphenol A affects cellular iron ion homeostasis] which results in increased abundance of Iron], in Thymus Gland (PMID 39095152)
- Selenium deficiency promotes the reaction [[bisphenol A affects cellular iron ion homeostasis] which results in increased abundance of Iron], in Lymphocytes, Cell Line, Tumor (PMID 39095152)
- 4-(6-bromo-1,3-benzodioxol-5-yl)-3a,4,5,9b-3H-cyclopenta(c)quinoline affects the reaction [bisphenol A results in decreased cellular metabolic process], in Hepatocytes, Cell Line, Tumor (PMID 37454720)
- bisphenol A results in decreased cellular metabolic process, in Arteries, Endothelial Cells (PMID 37012668)
- bisphenol A results in decreased cellular metabolic process, in Lymphocytes, Cell Line, Tumor (PMID 39095152)
- bisphenol A results in decreased cellular metabolic process, in Hepatocytes, Cell Line, Tumor (PMID 37454720)
- [bisphenol A results in decreased cellular metabolic process] which results in increased lactate dehydrogenase activity, in Hepatocytes, Cell Line, Tumor, Extracellular Fluid (PMID 37454720)
- 4-(6-bromo-1,3-benzodioxol-5-yl)-3a,4,5,9b-3H-cyclopenta(c)quinoline inhibits the reaction [[bisphenol A affects cholesterol metabolic process] which results in increased abundance of Cholesterol], in Hepatocytes, Cell Line, Tumor, Intracellular Space (PMID 37454720)
- bisphenol A affects cholesterol metabolic process, in Liver (PMID 37454720)
- bisphenol A affects cholesterol metabolic process, in Serum (PMID 37454720)
- bisphenol A affects cholesterol metabolic process, in Hepatocytes, Cell Line, Tumor, Intracellular Space (PMID 37454720)
- [bisphenol A affects cholesterol metabolic process] which results in decreased abundance of Cholesterol, HDL, in Serum (PMID 37454720)
- [bisphenol A affects cholesterol metabolic process] which results in decreased abundance of Cholesterol, HDL, in Liver (PMID 37454720)
- [bisphenol A affects cholesterol metabolic process] which results in increased abundance of Cholesterol, in Liver (PMID 37454720)
- [bisphenol A affects cholesterol metabolic process] which results in increased abundance of Cholesterol, in Hepatocytes, Cell Line, Tumor, Intracellular Space (PMID 37454720)
- [bisphenol A affects cholesterol metabolic process] which results in increased abundance of Cholesterol, LDL, in Serum (PMID 37454720)
- [bisphenol A affects cholesterol metabolic process] which results in increased abundance of Cholesterol, LDL, in Liver (PMID 37454720)
- [Dietary Fats co-treated with bisphenol A] affects cholesterol metabolic process, in Abdominal Fat (PMID 33010594)
- [[Dietary Fats co-treated with bisphenol A] affects cholesterol metabolic process] which results in increased abundance of Cholesterol, in Abdominal Fat (PMID 33010594)
- [bisphenol A co-treated with Selenium deficiency] results in increased detection of oxidative stress, in Arteries (PMID 37012668)
- [[bisphenol A co-treated with Selenium deficiency] results in increased detection of oxidative stress] which results in decreased abundance of Glutathione, in Arteries (PMID 37012668)
- [[bisphenol A co-treated with Selenium deficiency] results in increased detection of oxidative stress] which results in decreased activity of CAT protein, in Arteries (PMID 37012668)
- [[bisphenol A co-treated with Selenium deficiency] results in increased detection of oxidative stress] which results in decreased glutathione peroxidase activity, in Arteries (PMID 37012668)
- [[bisphenol A co-treated with Selenium deficiency] results in increased detection of oxidative stress] which results in decreased superoxide dismutase activity, in Arteries (PMID 37012668)
- [[bisphenol A co-treated with Selenium deficiency] results in increased detection of oxidative stress] which results in increased abundance of Malondialdehyde, in Arteries (PMID 37012668)
- [[bisphenol A co-treated with Selenium deficiency] results in increased detection of oxidative stress] which results in increased abundance of Reactive Oxygen Species, in Arteries, Endothelial Cells (PMID 37012668)
- bisphenol A results in increased detection of oxidative stress, in Arteries (PMID 37012668)
- [bisphenol A results in increased detection of oxidative stress] which results in decreased abundance of Glutathione, in Arteries (PMID 37012668)
- [bisphenol A results in increased detection of oxidative stress] which results in decreased activity of CAT protein, in Arteries (PMID 37012668)
- [bisphenol A results in increased detection of oxidative stress] which results in decreased glutathione peroxidase activity, in Arteries (PMID 37012668)
- [bisphenol A results in increased detection of oxidative stress] which results in decreased superoxide dismutase activity, in Arteries (PMID 37012668)
- [bisphenol A results in increased detection of oxidative stress] which results in increased abundance of Malondialdehyde, in Arteries (PMID 37012668)
- [bisphenol A results in increased detection of oxidative stress] which results in increased abundance of Reactive Oxygen Species, in Arteries, Endothelial Cells (PMID 37012668)
- bisphenol A affects embryo development, in Embryo, Nonmammalian (PMID 33571611)
- [4-(6-bromo-1,3-benzodioxol-5-yl)-3a,4,5,9b-3H-cyclopenta(c)quinoline co-treated with bisphenol A] affects glutathione metabolic process, in Hepatocytes, Cell Line, Tumor (PMID 37454720)
- [[4-(6-bromo-1,3-benzodioxol-5-yl)-3a,4,5,9b-3H-cyclopenta(c)quinoline co-treated with bisphenol A] affects glutathione metabolic process] which results in decreased abundance of Glutathione, in Hepatocytes, Cell Line, Tumor (PMID 37454720)
- bisphenol A affects glutathione metabolic process, in Liver (PMID 37454720)
- bisphenol A affects glutathione metabolic process, in Hepatocytes, Cell Line, Tumor (PMID 37454720)
- [bisphenol A affects glutathione metabolic process] which results in decreased abundance of Glutathione, in Liver (PMID 37454720)
- [bisphenol A affects glutathione metabolic process] which results in decreased abundance of Glutathione, in Hepatocytes, Cell Line, Tumor (PMID 37454720)
- [bisphenol A co-treated with Selenium deficiency] results in decreased glutathione peroxidase activity, in Arteries (PMID 37012668)
- [bisphenol A co-treated with Selenium deficiency] results in decreased glutathione peroxidase activity, in Veins, Endothelial Cells (PMID 37422542)
- bisphenol A promotes the reaction [Dietary Fats results in decreased glutathione peroxidase activity], in Abdominal Fat (PMID 33010594)
- bisphenol A promotes the reaction [Selenium deficiency results in decreased glutathione peroxidase activity], in Lymphocytes, Cell Line, Tumor (PMID 39095152)
- bisphenol A results in decreased glutathione peroxidase activity, in Ovary (PMID 34363818)
- bisphenol A results in decreased glutathione peroxidase activity, in Arteries (PMID 37012668)
- bisphenol A results in decreased glutathione peroxidase activity, in Thymus Gland (PMID 39095152)
- bisphenol A results in decreased glutathione peroxidase activity, in Lymphocytes, Cell Line, Tumor (PMID 39095152)
- Selenium deficiency promotes the reaction [bisphenol A results in decreased glutathione peroxidase activity], in Lymphocytes, Cell Line, Tumor (PMID 39095152)
- bisphenol A promotes the reaction [Selenium deficiency results in decreased inorganic ion homeostasis], in Kidney (PMID 35830335)
- bisphenol A promotes the reaction [[Selenium deficiency results in decreased inorganic ion homeostasis] which results in decreased uptake of Selenium], in Kidney (PMID 35830335)
